Histamine
Musca domestica, Comparative Toxicogenomics Database, MeSH D006632

Histamine results in increased activity of protein:
- HISCL1, ORT (PMID 27139242)

Interactions in context:
- Cimetidine inhibits the reaction [Histamine results in increased activity of HISCL1 protein] (PMID 27139242)
- Dopamine inhibits the reaction [Histamine results in increased activity of HISCL1 protein] (PMID 27139242)
- picrotoxinin affects the reaction [Histamine results in increased activity of HISCL1 protein] (PMID 27139242)
- Serotonin inhibits the reaction [Histamine results in increased activity of HISCL1 protein] (PMID 27139242)
- tert-butylbicyclophosphorothionate affects the reaction [Histamine results in increased activity of HISCL1 protein] (PMID 27139242)
- Tubocurarine inhibits the reaction [Histamine results in increased activity of HISCL1 protein] (PMID 27139242)
